Iodine
Mus musculus, Comparative Toxicogenomics Database, MeSH D007455

Iodine results in increased expression of protein:
- Ifng, Il17a, Il2, Pdcd1, Tg, Tnf (PMID 37598415)

Iodine results in increased expression of mRNA:
- Cd274, Pdcd1, Pdcd1lg2 (PMID 37598415)
- Thra, Thrb (PMID 17555094)

Iodine results in decreased expression of mRNA:
- Dio1 (PMID 17044649)
- Mbp (PMID 16229266)

Iodine results in decreased activity of protein:
- Dio1 (PMID 17044649)

Interactions in context:
- [Propylthiouracil co-treated with Iodine deficiency] results in decreased expression of ABCA4 mRNA (PMID 36706583)
- [Propylthiouracil co-treated with Iodine deficiency] results in decreased expression of ABCC6 mRNA (PMID 36706583)
- [Propylthiouracil co-treated with Iodine deficiency] results in decreased expression of ACOX2 mRNA (PMID 36706583)
- [Propylthiouracil co-treated with Iodine deficiency] results in decreased expression of ACTA2 mRNA (PMID 36706583)
- [Propylthiouracil co-treated with Iodine deficiency] results in increased expression of ADAMTS19 mRNA (PMID 36706583)
- [Propylthiouracil co-treated with Iodine deficiency] results in decreased expression of ADRB3 mRNA (PMID 36706583)
- [Propylthiouracil co-treated with Iodine deficiency] results in decreased expression of ALDH1A1 mRNA (PMID 36706583)
- [Propylthiouracil co-treated with Iodine deficiency] results in decreased expression of ANGPTL2 mRNA (PMID 36706583)
- [Propylthiouracil co-treated with Iodine deficiency] results in increased expression of ANXA8 mRNA (PMID 36706583)
- [Propylthiouracil co-treated with Iodine deficiency] results in decreased expression of APOBEC1 mRNA (PMID 36706583)
- [Propylthiouracil co-treated with Iodine deficiency] results in decreased expression of AQP1 mRNA (PMID 36706583)
- [Propylthiouracil co-treated with Iodine deficiency] results in decreased expression of ART3 mRNA (PMID 36706583)
- [Propylthiouracil co-treated with Iodine deficiency] results in decreased expression of C1QTNF2 mRNA (PMID 36706583)
- [Propylthiouracil co-treated with Iodine deficiency] results in decreased expression of CALML4 mRNA (PMID 36706583)
- [Propylthiouracil co-treated with Iodine deficiency] results in decreased expression of CBR2 mRNA (PMID 36706583)
- [Propylthiouracil co-treated with Iodine deficiency] results in decreased expression of CCK mRNA (PMID 36706583)
- [Propylthiouracil co-treated with Iodine deficiency] results in increased expression of CCL28 mRNA (PMID 36706583)
- [Propylthiouracil co-treated with Iodine deficiency] results in increased expression of CCL3 mRNA (PMID 36706583)
- [Propylthiouracil co-treated with Iodine deficiency] results in decreased expression of CCN2 mRNA (PMID 36706583)
- CD274 protein affects the reaction [Iodine results in increased expression of PDCD1LG2 mRNA] (PMID 37598415)
- CD274 protein affects the reaction [Iodine results in increased expression of PDCD1 mRNA] (PMID 37598415)
- CD274 protein affects the reaction [Iodine results in increased expression of PDCD1 protein] (PMID 37598415)
- [Propylthiouracil co-treated with Iodine deficiency] results in decreased expression of CD79A mRNA (PMID 36706583)
- [Propylthiouracil co-treated with Iodine deficiency] results in decreased expression of CDCP3 mRNA (PMID 36706583)
- [Propylthiouracil co-treated with Iodine deficiency] results in increased expression of CDH23 mRNA (PMID 36706583)
- [Propylthiouracil co-treated with Iodine deficiency] results in decreased expression of CDH3 mRNA (PMID 36706583)
- [Propylthiouracil co-treated with Iodine deficiency] results in increased expression of CEACAM10 mRNA (PMID 36706583)
- [Propylthiouracil co-treated with Iodine deficiency] results in decreased expression of CIBAR2 mRNA (PMID 36706583)
- CLCN5 gene mutant form results in increased abundance of Iodine (PMID 16306076)
- CLCN5 gene mutant form results in increased uptake of Iodine (PMID 16306076)
- [Propylthiouracil co-treated with Iodine deficiency] results in decreased expression of CLDN2 mRNA (PMID 36706583)
- [Propylthiouracil co-treated with Iodine deficiency] results in increased expression of CLEC7A mRNA (PMID 36706583)
- [Propylthiouracil co-treated with Iodine deficiency] results in decreased expression of COL24A1 mRNA (PMID 36706583)
- [Propylthiouracil co-treated with Iodine deficiency] results in decreased expression of COL4A3 mRNA (PMID 36706583)
- [Propylthiouracil co-treated with Iodine deficiency] results in decreased expression of COL8A1 mRNA (PMID 36706583)
- [Propylthiouracil co-treated with Iodine deficiency] results in increased expression of COLQ mRNA (PMID 36706583)
- [Propylthiouracil co-treated with Iodine deficiency] results in decreased expression of CORT mRNA (PMID 36706583)
- [Propylthiouracil co-treated with Iodine deficiency] results in decreased expression of CPLX3 mRNA (PMID 36706583)
- [Propylthiouracil co-treated with Iodine deficiency] results in decreased expression of CPZ mRNA (PMID 36706583)
- [Propylthiouracil co-treated with Iodine deficiency] results in increased expression of CRHR2 mRNA (PMID 36706583)
- [Propylthiouracil co-treated with Iodine deficiency] results in decreased expression of CRYGN mRNA (PMID 36706583)
- [Propylthiouracil co-treated with Iodine deficiency] results in decreased expression of CWH43 mRNA (PMID 36706583)
- [Propylthiouracil co-treated with Iodine deficiency] results in decreased expression of CYP11A1 mRNA (PMID 36706583)
- [Propylthiouracil co-treated with Iodine deficiency] results in decreased expression of CYP19A1 mRNA (PMID 36706583)
- [Iodine deficiency co-treated with Propylthiouracil] results in increased expression of CYP2B10 mRNA (PMID 22503787)
- [Propylthiouracil co-treated with Iodine deficiency] results in decreased expression of CYP2F2 mRNA (PMID 36706583)
- [Iodine deficiency co-treated with Propylthiouracil] results in decreased expression of CYP3A11 mRNA (PMID 22503787)
- NR1I3 protein affects the reaction [[Iodine deficiency co-treated with Propylthiouracil] results in decreased expression of CYP3A11 mRNA] (PMID 22503787)
- [Propylthiouracil co-treated with Iodine deficiency] results in decreased expression of DEPP1 mRNA (PMID 36706583)
- Selenium inhibits the reaction [Iodine results in decreased activity of DIO1 protein] (PMID 17044649)
- Selenium inhibits the reaction [Iodine results in decreased expression of DIO1 mRNA] (PMID 17044649)
- [Propylthiouracil co-treated with Iodine deficiency] results in decreased expression of DIO3 mRNA (PMID 36706583)
- [Propylthiouracil co-treated with Iodine deficiency] results in decreased expression of DIO3OS mRNA (PMID 36706583)
- [Propylthiouracil co-treated with Iodine deficiency] results in decreased expression of DMKN mRNA (PMID 36706583)
- [Propylthiouracil co-treated with Iodine deficiency] results in decreased expression of DMRT2 mRNA (PMID 36706583)
- [Propylthiouracil co-treated with Iodine deficiency] results in decreased expression of DRD3 mRNA (PMID 36706583)
- [Propylthiouracil co-treated with Iodine deficiency] results in decreased expression of DSC3 mRNA (PMID 36706583)
- [Propylthiouracil co-treated with Iodine deficiency] results in decreased expression of DTHD1 mRNA (PMID 36706583)
- [Propylthiouracil co-treated with Iodine deficiency] results in increased expression of EDARADD mRNA (PMID 36706583)
- [Propylthiouracil co-treated with Iodine deficiency] results in decreased expression of EDN3 mRNA (PMID 36706583)
- [Propylthiouracil co-treated with Iodine deficiency] results in decreased expression of EMX1 mRNA (PMID 36706583)
- [Propylthiouracil co-treated with Iodine deficiency] results in decreased expression of ENPP2 mRNA (PMID 36706583)
- [Propylthiouracil co-treated with Iodine deficiency] results in decreased expression of EPN3 mRNA (PMID 36706583)
- [Propylthiouracil co-treated with Iodine deficiency] results in decreased expression of F5 mRNA (PMID 36706583)
- [Propylthiouracil co-treated with Iodine deficiency] results in decreased expression of FAM166C mRNA (PMID 36706583)
- [Propylthiouracil co-treated with Iodine deficiency] results in decreased expression of FAM180A mRNA (PMID 36706583)
- [Propylthiouracil co-treated with Iodine deficiency] results in decreased expression of FAP mRNA (PMID 36706583)
- [Propylthiouracil co-treated with Iodine deficiency] results in decreased expression of FAT2 mRNA (PMID 36706583)
- [Propylthiouracil co-treated with Iodine deficiency] results in increased expression of FBN2 mRNA (PMID 36706583)
- [Propylthiouracil co-treated with Iodine deficiency] results in decreased expression of FBXL22 mRNA (PMID 36706583)
- [Propylthiouracil co-treated with Iodine deficiency] results in decreased expression of FEZF2 mRNA (PMID 36706583)
- [Propylthiouracil co-treated with Iodine deficiency] results in decreased expression of FGF7 mRNA (PMID 36706583)
- [Propylthiouracil co-treated with Iodine deficiency] results in decreased expression of FOLR1 mRNA (PMID 36706583)
- [Propylthiouracil co-treated with Iodine deficiency] results in increased expression of FRMD7 mRNA (PMID 36706583)
- [Propylthiouracil co-treated with Iodine deficiency] results in decreased expression of GBP3 mRNA (PMID 36706583)
- [Propylthiouracil co-treated with Iodine deficiency] results in decreased expression of GJB6 mRNA (PMID 36706583)
- [Propylthiouracil co-treated with Iodine deficiency] results in decreased expression of GKN3 mRNA (PMID 36706583)
- [Propylthiouracil co-treated with Iodine deficiency] results in decreased expression of GLI1 mRNA (PMID 36706583)
- [Propylthiouracil co-treated with Iodine deficiency] results in decreased expression of GLS2 mRNA (PMID 36706583)
- [Propylthiouracil co-treated with Iodine deficiency] results in decreased expression of GYPA mRNA (PMID 36706583)
- [Propylthiouracil co-treated with Iodine deficiency] results in decreased expression of H2-Q2 mRNA (PMID 36706583)
- [Propylthiouracil co-treated with Iodine deficiency] results in decreased expression of H4C8 mRNA (PMID 36706583)
- [Propylthiouracil co-treated with Iodine deficiency] results in decreased expression of HDC mRNA (PMID 36706583)
- [Propylthiouracil co-treated with Iodine deficiency] results in decreased expression of HHATL mRNA (PMID 36706583)
- [Propylthiouracil co-treated with Iodine deficiency] results in decreased expression of HKDC1 mRNA (PMID 36706583)
- [Propylthiouracil co-treated with Iodine deficiency] results in decreased expression of HSD11B1 mRNA (PMID 36706583)
- [Propylthiouracil co-treated with Iodine deficiency] results in increased expression of IBSP mRNA (PMID 36706583)
- [Propylthiouracil co-treated with Iodine deficiency] results in decreased expression of IGFBP6 mRNA (PMID 36706583)
- [Propylthiouracil co-treated with Iodine deficiency] results in decreased expression of IMPG1 mRNA (PMID 36706583)
- [Propylthiouracil co-treated with Iodine deficiency] results in decreased expression of IRX5 mRNA (PMID 36706583)
- [Propylthiouracil co-treated with Iodine deficiency] results in decreased expression of ISG20 mRNA (PMID 36706583)
- [Propylthiouracil co-treated with Iodine deficiency] results in decreased expression of ITIH3 mRNA (PMID 36706583)
- [Propylthiouracil co-treated with Iodine deficiency] results in decreased expression of KCNE2 mRNA (PMID 36706583)
- [Propylthiouracil co-treated with Iodine deficiency] results in decreased expression of KCNJ10 mRNA (PMID 36706583)
- [Propylthiouracil co-treated with Iodine deficiency] results in decreased expression of KCNJ13 mRNA (PMID 36706583)
- [Propylthiouracil co-treated with Iodine deficiency] results in decreased expression of KL mRNA (PMID 36706583)
- [Propylthiouracil co-treated with Iodine deficiency] results in decreased expression of KLHL1 mRNA (PMID 36706583)
- [Propylthiouracil co-treated with Iodine deficiency] results in decreased expression of LBP mRNA (PMID 36706583)
- [Propylthiouracil co-treated with Iodine deficiency] results in increased expression of LEMD1 mRNA (PMID 36706583)
- [Propylthiouracil co-treated with Iodine deficiency] results in increased expression of LGR5 mRNA (PMID 36706583)
- [Propylthiouracil co-treated with Iodine deficiency] results in increased expression of LNCPPARA mRNA (PMID 36706583)
- [Propylthiouracil co-treated with Iodine deficiency] results in decreased expression of LOXL1 mRNA (PMID 36706583)
- [Iodine deficiency co-treated with Propylthiouracil] results in decreased expression of LRP1 protein (PMID 23517243)
- Triiodothyronine inhibits the reaction [[Iodine deficiency co-treated with Propylthiouracil] results in decreased expression of LRP1 protein] (PMID 23517243)
- [Propylthiouracil co-treated with Iodine deficiency] results in decreased expression of LRP2 mRNA (PMID 36706583)
- [Propylthiouracil co-treated with Iodine deficiency] results in decreased expression of LY6A mRNA (PMID 36706583)
- [Propylthiouracil co-treated with Iodine deficiency] results in decreased expression of LY6C1 mRNA (PMID 36706583)
- Selenium inhibits the reaction [Iodine results in decreased expression of MBP mRNA] (PMID 16229266)
- [Propylthiouracil co-treated with Iodine deficiency] results in increased expression of MC3R mRNA (PMID 36706583)
- [Propylthiouracil co-treated with Iodine deficiency] results in decreased expression of MFAP4 mRNA (PMID 36706583)
- [Propylthiouracil co-treated with Iodine deficiency] results in decreased expression of MFRP mRNA (PMID 36706583)
- [Propylthiouracil co-treated with Iodine deficiency] results in decreased expression of MGP mRNA (PMID 36706583)
- [Propylthiouracil co-treated with Iodine deficiency] results in decreased expression of MISP3 mRNA (PMID 36706583)
- [Propylthiouracil co-treated with Iodine deficiency] results in decreased expression of MSX1 mRNA (PMID 36706583)
- [Propylthiouracil co-treated with Iodine deficiency] results in decreased expression of MYBPC3 mRNA (PMID 36706583)
- [Propylthiouracil co-treated with Iodine deficiency] results in decreased expression of MYH3 mRNA (PMID 36706583)
- [Propylthiouracil co-treated with Iodine deficiency] results in decreased expression of MYL4 mRNA (PMID 36706583)
- [Propylthiouracil co-treated with Iodine deficiency] results in increased expression of MYOT mRNA (PMID 36706583)
- [Propylthiouracil co-treated with Iodine deficiency] results in decreased expression of NDNF mRNA (PMID 36706583)
- [Propylthiouracil co-treated with Iodine deficiency] results in decreased expression of NECAB3 mRNA (PMID 36706583)
- [Propylthiouracil co-treated with Iodine deficiency] results in decreased expression of NEUROD1 mRNA (PMID 36706583)
- [Propylthiouracil co-treated with Iodine deficiency] results in decreased expression of NEUROD2 mRNA (PMID 36706583)
- [Propylthiouracil co-treated with Iodine deficiency] results in decreased expression of NEUROD6 mRNA (PMID 36706583)
- [Propylthiouracil co-treated with Iodine deficiency] results in decreased expression of NEUROG2 mRNA (PMID 36706583)
- [Propylthiouracil co-treated with Iodine deficiency] results in decreased expression of NGP mRNA (PMID 36706583)
- [Propylthiouracil co-treated with Iodine deficiency] results in increased expression of NPCD mRNA (PMID 36706583)
- [Propylthiouracil co-treated with Iodine deficiency] results in decreased expression of NPPC mRNA (PMID 36706583)
- [Propylthiouracil co-treated with Iodine deficiency] results in decreased expression of NPTX1 mRNA (PMID 36706583)
- [Propylthiouracil co-treated with Iodine deficiency] results in decreased expression of NR4A3 mRNA (PMID 36706583)
- [Propylthiouracil co-treated with Iodine deficiency] results in decreased expression of NRGN mRNA (PMID 36706583)
- [Propylthiouracil co-treated with Iodine deficiency] results in decreased expression of NUP62CL mRNA (PMID 36706583)
- [Propylthiouracil co-treated with Iodine deficiency] results in decreased expression of NXPH3 mRNA (PMID 36706583)
- [Propylthiouracil co-treated with Iodine deficiency] results in increased expression of OPTC mRNA (PMID 36706583)
- [Propylthiouracil co-treated with Iodine deficiency] results in increased expression of OTOGL mRNA (PMID 36706583)
- [Propylthiouracil co-treated with Iodine deficiency] results in decreased expression of PADI6 mRNA (PMID 36706583)
- [Propylthiouracil co-treated with Iodine deficiency] results in decreased expression of PAQR5 mRNA (PMID 36706583)
- [Propylthiouracil co-treated with Iodine deficiency] results in decreased expression of PAQR6 mRNA (PMID 36706583)
- [Propylthiouracil co-treated with Iodine deficiency] results in increased expression of PCDHB1 mRNA (PMID 36706583)
- [Propylthiouracil co-treated with Iodine deficiency] results in decreased expression of PLA2G5 mRNA (PMID 36706583)
- [Propylthiouracil co-treated with Iodine deficiency] results in increased expression of PLCXD3 mRNA (PMID 36706583)
- [Propylthiouracil co-treated with Iodine deficiency] results in decreased expression of PLSCR2 mRNA (PMID 36706583)
- [Propylthiouracil co-treated with Iodine deficiency] results in decreased expression of PRDM8 mRNA (PMID 36706583)
- [Propylthiouracil co-treated with Iodine deficiency] results in increased expression of PRICKLE4 mRNA (PMID 36706583)
- [Propylthiouracil co-treated with Iodine deficiency] results in increased expression of PROKR2 mRNA (PMID 36706583)
- [Propylthiouracil co-treated with Iodine deficiency] results in decreased expression of PRR29 mRNA (PMID 36706583)
- [Propylthiouracil co-treated with Iodine deficiency] results in decreased expression of PRR32 mRNA (PMID 36706583)
- [Propylthiouracil co-treated with Iodine deficiency] results in decreased expression of PRSS12 mRNA (PMID 36706583)
- [Propylthiouracil co-treated with Iodine deficiency] results in increased expression of PTPRQ mRNA (PMID 36706583)
- [Propylthiouracil co-treated with Iodine deficiency] results in decreased expression of RASD2 mRNA (PMID 36706583)
- [Propylthiouracil co-treated with Iodine deficiency] results in decreased expression of RASL10A mRNA (PMID 36706583)
- [Propylthiouracil co-treated with Iodine deficiency] results in decreased expression of RBP2 mRNA (PMID 36706583)
- [Propylthiouracil co-treated with Iodine deficiency] results in decreased expression of ROBO3 mRNA (PMID 36706583)
- [Propylthiouracil co-treated with Iodine deficiency] results in decreased expression of RP1 mRNA (PMID 36706583)
- [Propylthiouracil co-treated with Iodine deficiency] results in decreased expression of RSPO2 mRNA (PMID 36706583)
- [Propylthiouracil co-treated with Iodine deficiency] results in decreased expression of RTN4RL2 mRNA (PMID 36706583)
- [Propylthiouracil co-treated with Iodine deficiency] results in increased expression of RXFP3 mRNA (PMID 36706583)
- [Propylthiouracil co-treated with Iodine deficiency] results in decreased expression of S100A8 mRNA (PMID 36706583)
- [Propylthiouracil co-treated with Iodine deficiency] results in decreased expression of S100A9 mRNA (PMID 36706583)
- [Propylthiouracil co-treated with Iodine deficiency] results in decreased expression of SATB2 mRNA (PMID 36706583)
- [Propylthiouracil co-treated with Iodine deficiency] results in decreased expression of SCARA5 mRNA (PMID 36706583)
- [Propylthiouracil co-treated with Iodine deficiency] results in decreased expression of SCD1 mRNA (PMID 36706583)
- [Propylthiouracil co-treated with Iodine deficiency] results in increased expression of SCN9A mRNA (PMID 36706583)
- [Propylthiouracil co-treated with Iodine deficiency] results in decreased expression of SEBOX mRNA (PMID 36706583)
- [Propylthiouracil co-treated with Iodine deficiency] results in decreased expression of SEC14L4 mRNA (PMID 36706583)
- [Propylthiouracil co-treated with Iodine deficiency] results in decreased expression of SEMA3C mRNA (PMID 36706583)
- [Propylthiouracil co-treated with Iodine deficiency] results in decreased expression of SEMA7A mRNA (PMID 36706583)
- [Propylthiouracil co-treated with Iodine deficiency] results in increased expression of SFRP2 mRNA (PMID 36706583)
- [Propylthiouracil co-treated with Iodine deficiency] results in decreased expression of SFRP5 mRNA (PMID 36706583)
- [Propylthiouracil co-treated with Iodine deficiency] results in decreased expression of SGPP2 mRNA (PMID 36706583)
- [Propylthiouracil co-treated with Iodine deficiency] results in decreased expression of SIX2 mRNA (PMID 36706583)
- [Propylthiouracil co-treated with Iodine deficiency] results in decreased expression of SLC13A4 mRNA (PMID 36706583)
- [Propylthiouracil co-treated with Iodine deficiency] results in decreased expression of SLC17A7 mRNA (PMID 36706583)
- [Propylthiouracil co-treated with Iodine deficiency] results in decreased expression of SLC22A3 mRNA (PMID 36706583)
- [Propylthiouracil co-treated with Iodine deficiency] results in decreased expression of SLC22A6 mRNA (PMID 36706583)
- [Propylthiouracil co-treated with Iodine deficiency] results in decreased expression of SLC26A10 mRNA (PMID 36706583)
- [Propylthiouracil co-treated with Iodine deficiency] results in decreased expression of SLC26A3 mRNA (PMID 36706583)
- [Propylthiouracil co-treated with Iodine deficiency] results in increased expression of SLC27A6 mRNA (PMID 36706583)
- [Propylthiouracil co-treated with Iodine deficiency] results in decreased expression of SLC47A1 mRNA (PMID 36706583)
- [Propylthiouracil co-treated with Iodine deficiency] results in decreased expression of SLC4A5 mRNA (PMID 36706583)
- [Propylthiouracil co-treated with Iodine deficiency] results in decreased expression of SNED1 mRNA (PMID 36706583)
- [Propylthiouracil co-treated with Iodine deficiency] results in decreased expression of SOSTDC1 mRNA (PMID 36706583)
- [Propylthiouracil co-treated with Iodine deficiency] results in decreased expression of SOWAHB mRNA (PMID 36706583)
- [Propylthiouracil co-treated with Iodine deficiency] results in decreased expression of SPO11 mRNA (PMID 36706583)
- [Propylthiouracil co-treated with Iodine deficiency] results in decreased expression of SPTLC3 mRNA (PMID 36706583)
- [Propylthiouracil co-treated with Iodine deficiency] results in decreased expression of SRL mRNA (PMID 36706583)
- [Propylthiouracil co-treated with Iodine deficiency] results in increased expression of STAC mRNA (PMID 36706583)
- [Propylthiouracil co-treated with Iodine deficiency] results in decreased expression of STOML3 mRNA (PMID 36706583)
- [Propylthiouracil co-treated with Iodine deficiency] results in increased expression of STRC mRNA (PMID 36706583)
- [Propylthiouracil co-treated with Iodine deficiency] results in increased expression of STYXL2 mRNA (PMID 36706583)
- [Propylthiouracil co-treated with Iodine deficiency] results in decreased expression of TBR1 mRNA (PMID 36706583)
- [Propylthiouracil co-treated with Iodine deficiency] results in decreased expression of TEKT3 mRNA (PMID 36706583)
- [Propylthiouracil co-treated with Iodine deficiency] results in decreased expression of TGTP1 mRNA (PMID 36706583)
- [Propylthiouracil co-treated with Iodine deficiency] results in decreased expression of THBS1 mRNA (PMID 36706583)
- Selenium inhibits the reaction [Iodine results in increased expression of THRA mRNA] (PMID 17555094)
- Selenium inhibits the reaction [Iodine results in increased expression of THRB mRNA] (PMID 17555094)
- [Propylthiouracil co-treated with Iodine deficiency] results in increased expression of TLR1 mRNA (PMID 36706583)
- [Propylthiouracil co-treated with Iodine deficiency] results in increased expression of TLR5 mRNA (PMID 36706583)
- [Propylthiouracil co-treated with Iodine deficiency] results in decreased expression of TMEM252 mRNA (PMID 36706583)
- [Propylthiouracil co-treated with Iodine deficiency] results in decreased expression of TMEM72 mRNA (PMID 36706583)
- [Propylthiouracil co-treated with Iodine deficiency] results in increased expression of TMEM82 mRNA (PMID 36706583)
- Iodine inhibits the reaction [Mustard Gas results in increased expression of TNF protein] (PMID 16001271)
- [Propylthiouracil co-treated with Iodine deficiency] results in decreased expression of TNNT1 mRNA (PMID 36706583)
- [Propylthiouracil co-treated with Iodine deficiency] results in increased expression of TNXB mRNA (PMID 36706583)
- [Propylthiouracil co-treated with Iodine deficiency] results in decreased expression of TRABD2B mRNA (PMID 36706583)
- [Propylthiouracil co-treated with Iodine deficiency] results in decreased expression of TRAF1 mRNA (PMID 36706583)
- [Propylthiouracil co-treated with Iodine deficiency] results in decreased expression of TRAF3IP2 mRNA (PMID 36706583)
- [Propylthiouracil co-treated with Iodine deficiency] results in decreased expression of TRBC2 mRNA (PMID 36706583)
- [Propylthiouracil co-treated with Iodine deficiency] results in decreased expression of TRP63 mRNA (PMID 36706583)
- [Propylthiouracil co-treated with Iodine deficiency] results in decreased expression of TTR mRNA (PMID 36706583)
- [Propylthiouracil co-treated with Iodine deficiency] results in decreased expression of TUBA8 mRNA (PMID 36706583)
- [Propylthiouracil co-treated with Iodine deficiency] results in decreased expression of UCKL1OS mRNA (PMID 36706583)
- [Propylthiouracil co-treated with Iodine deficiency] results in decreased expression of UCMA mRNA (PMID 36706583)
- [Propylthiouracil co-treated with Iodine deficiency] results in decreased expression of UNC5CL mRNA (PMID 36706583)
- [Propylthiouracil co-treated with Iodine deficiency] results in decreased expression of UOX mRNA (PMID 36706583)
- [Propylthiouracil co-treated with Iodine deficiency] results in decreased expression of URAH mRNA (PMID 36706583)
- [Propylthiouracil co-treated with Iodine deficiency] results in decreased expression of USH1C mRNA (PMID 36706583)
- [Propylthiouracil co-treated with Iodine deficiency] results in decreased expression of USH1G mRNA (PMID 36706583)
- [Propylthiouracil co-treated with Iodine deficiency] results in decreased expression of VIP mRNA (PMID 36706583)
- [Propylthiouracil co-treated with Iodine deficiency] results in decreased expression of WNT9A mRNA (PMID 36706583)
- [Propylthiouracil co-treated with Iodine deficiency] results in increased expression of YY2 mRNA (PMID 36706583)

Effects on cell and tissue processes:
- [[Iodine deficiency co-treated with Propylthiouracil] affects cholesterol metabolic process] which results in increased abundance of Cholesterol, in Serum (PMID 23517243)
- Triiodothyronine inhibits the reaction [[[Iodine deficiency co-treated with Propylthiouracil] affects cholesterol metabolic process] which results in increased abundance of Cholesterol], in Serum (PMID 23517243)
- Iodine results in increased leukocyte migration involved in inflammatory response, in Thyroid Gland (PMID 37598415)
